Organism: Chlamydia trachomatis serovar D (strain ATCC VR-885 / DSM 19411 / UW-3/Cx)

Sub-pathway: CDP-diacylglycerol from sn-glycerol 3-phosphate
Step 3 of 3: Phosphatidate cytidylyltransferase, gene cdsA (CT_451), UniProt O84457, EC 2.7.7.41
  a 1,2-diacyl-sn-glycero-3-phosphate + CTP + H(+) => a CDP-1,2-diacyl-sn-glycerol + diphosphate [RHEA:16229]
  Location: Cell membrane; Multi-pass membrane protein
  Function: Transferase that catalyzes the synthesis of a CDP-diacylglycerol (CDP-DAG), the activated form of a phosphatidate.
  Evidence for the pathway: by similarity

Pathway: CDP-diacylglycerol biosynthesis (phospholipid metabolism) in Chlamydia trachomatis serovar D (strain ATCC VR-885 / DSM 19411 / UW-3/Cx).
